hsa-miR-4654
Mus musculus, miRTarBase

Content: experimentally tested microRNA to target interactions; genes are those of the organism named

Weak evidence from HITS-CLIP聽, PMID 24038734 (1):
- Slc35e2 (solute carrier family 35, member E2)
